ATP-dependent RNA helicase HelY
KEGG ortholog K03727
Symbol: helY
EC: 5.6.2.6

Functional classification
- KEGG Orthology (KO) > Brite Hierarchies > Protein families: genetic information processing > Messenger RNA biogenesis
- Enzymes > 5. Isomerases > 5.6  Isomerases altering macromolecular conformation > 5.6.2  Enzymes altering nucleic acid conformation > 5.6.2.6  RNA 3'-5' helicase
- Messenger RNA biogenesis > Prokaryotic type > Bacterial mRNA degradation factors > Other RNA degradation factors > Others

Genes in model organisms
- Mycobacterium tuberculosis H37Rv: helY

Cross-references
- COG: COG4581
- GO: 0034458

References
- Uson ML et al. Mycobacterium smegmatis HelY Is an RNA-Activated ATPase/dATPase and 3'-to-5' Helicase That Unwinds 3'-Tailed RNA Duplexes and RNA:DNA Hybrids. J Bacteriol 197:3057-65 (2015) PMID:26170411
